Nicotinamide riboside kinase 1 (NMRK1, UniProt Q9NWW6)

Organism: Homo sapiens
EC: 2.7.1.22; 2.7.1.173

Reactions catalysed
Nicotinate D-ribonucleoside + Adenosine triphosphate => Nicotinic acid mononucleotide + Adenosine diphosphate

Function
Catalyzes the phosphorylation of nicotinamide riboside (NR) and nicotinic acid riboside (NaR) to form nicotinamide mononucleotide (NMN) and nicotinic acid mononucleotide (NaMN). The enzyme also phosphorylates the antitumor drugs tiazofurin and 3-deazaguanosine.